GPR141 (Homo sapiens): relations recorded in Comparative Toxicogenomics Database
Gene-to-gene relations here were derived automatically, often by joining two papers through a shared chemical. They need not mean that one gene acts on the other.

GPR141 is affected by CGP 52608 [PMID 28238834]; all-trans-retinoic acid [PMID 33167477]; benzo[a]pyrene [PMID 27901495]; copper(II) sulfate [PMID 19549813]; dioxygen [PMID 24236059]; nickel atom [PMID 23195993]; ozone [PMID 35430440]; zoledronic acid [PMID 24714768].
GPR141 is in a complex with RORA.